Cholesterol, LDL
Macaca mulatta, Comparative Toxicogenomics Database, MeSH D008078

Interactions in context:
- [T0901317 binds to and results in increased activity of NR1H3 protein] which results in decreased uptake of Cholesterol, LDL (PMID 22156476)

Effects on cell and tissue processes:
- [morin affects cholesterol metabolic process] which results in increased abundance of Cholesterol, LDL, in Plasma (PMID 33647205)
